Protein and Amino Acid Restriction, Aging and Disease: from yeast to humans
Protein and Amino Acid Restriction, Aging and Disease: from yeast to humans. Hamed Mirzaei, et al. Trends Endocrinol Metab. ;25(11):558-566. PMC4254277, F2

Intake of high levels of protein and fats, especially from animal sources has been associated with decreased healthspan in both humans and mouse models. In contrast low levels of dietary protein, in particular protein derived from plants, show an inverse correlation to risk of cardiovascular disease (CVD), diabetes, and some types of cancers as observed in human and mouse models. Pro-aging pathways are inhibited through restriction of protein or amino acids via amino acid sensing mTOR and GCN2 pathways. Restriction of essential amino acids results in elevated uncharged tRNAs, which in turn activates the amino acid deficiency sensing GCN2 pathway yielding reduced mTOR network activity. Branched chain amino acids, Ile, Val, Leu, affect production of acetyl-CoA, which in turn plays a role in regulation of lifespan by modulating activity of autophagy response. Direct role of GH/IGF-I signaling remains to be elucidated. Cytoplasmic availability of acetyl-CoA differentially regulates autophagy and subsequently modulates longevity.

Candidate Homo sapiens genes, from OCR of the figure and alias matching: MT-TA, MTOR, ATF4
